# References for The Caltrin/Peptide YY (Caltrin) Family (TC 8.A.106)

Christiansen, C.B., M.B.N. Gabe, B. Svendsen, L.O. Dragsted, M.M. Rosenkilde, and J.J. Holst. (2018). The impact of short-chain fatty acids on GLP-1 and PYY secretion from the isolated perfused rat colon. Am. J. Physiol. Gastrointest Liver Physiol 315: G53-G65.
Fry, B.G., K. Winter, J.A. Norman, K. Roelants, R.J. Nabuurs, M.J. van Osch, W.M. Teeuwisse, L. van der Weerd, J.E. McNaughtan, H.F. Kwok, H. Scheib, L. Greisman, E. Kochva, L.J. Miller, F. Gao, J. Karas, D. Scanlon, F. Lin, S. Kuruppu, C. Shaw, L. Wong, and W.C. Hodgson. (2010). Functional and structural diversification of the Anguimorpha lizard venom system. Mol. Cell Proteomics 9: 2369-2390.
Grasso, E.J. and C.E. Coronel. (2017). Structure and Function of Caltrin (Calcium Transport Inhibitor) Proteins. Biochem Insights 10: 1178626417745822.
Krauhs, E., K.D. Preuss, and K.H. Scheit. (1990). Functional properties of peptides derived from seminalplasmin: binding to monospecific anti-seminalplasmin immunoglobulins G and calmodulin. Biol Chem Hoppe Seyler 371: 111-116.
Lafferty, R.A., P.R. Flatt, and N. Irwin. (2018). Emerging therapeutic potential for peptide YY for obesity-diabetes. Peptides 100: 269-274.
Li, J.B., A. Asakawa, Y. Li, K. Cheng, and A. Inui. (2011). Effects of exercise on the levels of peptide YY and ghrelin. Exp Clin Endocrinol Diabetes 119: 163-166.
Tavares Bello, C., R. Castro Fonseca, F. Sousa Santos, J. Sequeira Duarte, J. Azinheira, and C. Vasconcelos. (2018). Renal function markers and metformin eligibility. Minerva Endocrinol 43: 246-252.